A biosynthetic gene cluster
Organism: Paraburkholderia caledonica (NCBI taxon 134536)
Biosynthetic class: NRPS, Type I
Locus: CP024905.1, positions 2376667-2418959
Annotation: completeness unknown, quality questionable.

Genes, in cluster order
CUJ87_10390 (AXF14770.1; 426 aa, - strand): MFS transporter. predicted role: transport
CUJ87_10395 (AXF14771.1; 720 aa, + strand): TonB-dependent siderophore receptor. predicted role: transport
CUJ87_10400 (AXF14772.1; 663 aa, - strand): Fe(3+)-hydroxamate ABC transporter permease FhuB. predicted role: transport
CUJ87_10405 (AXF14773.1; 315 aa, - strand): ABC transporter substrate-binding protein. predicted role: transport
CUJ87_10410 (AXF14774.1; 730 aa, - strand): TonB-dependent siderophore receptor. predicted role: transport
CUJ87_10415 (AXF14775.1; 1911 aa, - strand): non-ribosomal peptide synthetase. predicted role: biosynthetic; domain order Condensation_LCL - AMP-binding - PCP - Epimerization - TIGR01720
CUJ87_10420 (AXF16146.1; 5639 aa, - strand): non-ribosomal peptide synthetase. predicted role: biosynthetic; domain order AMP-binding - PCP - Condensation_DCL - AMP-binding - PCP - Condensation_LCL - AMP-binding - PCP - Condensation_DCL - AMP-binding - PCP - Epimerization - TIGR01720 - Condensation_DCL - AMP-binding - PCP
CUJ87_10425 (AXF14776.1; 1273 aa, - strand): AMP-dependent synthetase. predicted role: biosynthetic; domain order AMP-binding - PCP - Condensation_LCL
CUJ87_10430 (AXF14777.1; 272 aa, - strand): iron-hydroxamate transporter ATP-binding subunit. predicted role: transport
CUJ87_10435 (AXF14778.1; 548 aa, - strand): cyclic peptide export ABC transporter. predicted role: transport
CUJ87_10440 (AXF14779.1; 300 aa, - strand): YqcI/YcgG family protein. predicted role: biosynthetic; domains GrbE
CUJ87_10445 (AXF14780.1; 478 aa, - strand): peptide synthetase. predicted role: biosynthetic; domains GrbD
CUJ87_10450 (AXF14781.1; 269 aa, - strand): thioesterase. predicted role: biosynthetic, additional; domain order Thioesterase
CUJ87_10455 (AXF14782.1; 77 aa, - strand): MbtH family protein. predicted role: biosynthetic, additional

References: PMID 31276269, doi:10.1002/anie.201906326

This cluster makes gramibactin B (MIBiG BGC0002563).

Compounds
gramibactin B: SMILES CCCCCCCC(=O)N[C@H]([C@H](C(=O)O)O)C(=O)N[C@@H]([C@@H](C)O)C(=O)N[C@H]([C@@H](C)O)C(=O)N[C@H](CCC[N+](=NO)[O-])C(=O)NCC(=O)N[C@H](CCC[N+](=NO)[O-])C(=O)O; database ids npatlas:NPA024966